Summary of the results presented in this study
Intermedin (adrenomedullin2) stabilizes the endothelial barrier and antagonizes thrombin-induced barrier failure in endothelial cell monolayers. M Aslam, et al. Br J Pharmacol. 2012 Jan;165(1):208-222. PMC3252978, F7

Summary of the results presented in this study. Intermedin (IMD), via CLR/RAMP2 receptors, activates cAMP signalling in HUVEC monolayers which on the one hand inactivates RhoA/Rock pathway leading to inactivation of contractile machinery. On the other hand, cAMP signalling activates Rac1, thus mediating adherens junction stabilization. The combined effect of this phenomenon is barrier stabilization. AJ, adherens junctions; MLC: myosin light chain; MLCK, MLC kinase; MLCP, MLC phosphatase.

Candidate Homo sapiens genes, from OCR of the figure and alias matching: RAC1, RHOA, RAMP2
